Relations of Homo sapiens COG4 in Comparative Toxicogenomics Database, through Pathway Commons

COG4 is affected by 1-chloro-2,4-dinitrobenzene; Aflatoxin B2 alpha [PMID 30157460]; FR900359 [PMID 37730182]; Lactic Acid [PMID 30851411]; Resveratrol [PMID 23557933]; Selenium [PMID 19244175]; Vitamin E [PMID 19244175]; acrolein [PMID 32699268, 32845096]; aflatoxin B1 [PMID 30157460]; alpha-pinene [PMID 32699268]; aristolochic acid A [PMID 33212167]; bisphenol A [PMID 30903817]; cadmium atom [PMID 35301059]; caffeine [PMID 35688186]; cobalt dichloride [PMID 19376846]; copper(II) sulfate [PMID 19549813]; coumestrol [PMID 19167446]; cyclosporin A [PMID 25562108]; doxorubicin [PMID 29803840]; ivermectin [PMID 32959892]; nickel atom [PMID 23195993]; ozone [PMID 32699268, 32845096]; paracetamol [PMID 22230336, 29067470]; rotenone [PMID 33512557]; testosterone [PMID 33359661].
COG4 is affected by urethane [PMID 28818685]; volatile organic compound [PMID 32699268].